N-acetylneuraminate degradation in Streptococcus uberis (strain ATCC BAA-854 / 0140J)

Class: Amino-sugar metabolism

Sub-pathway: D-fructose 6-phosphate from N-acetylneuraminate
Step 3 of 5: N-acetylmannosamine-6-phosphate 2-epimerase, gene nanE (SUB1658), UniProt B9DVU8, EC 5.1.3.9
  an N-acyl-D-mannosamine 6-phosphate => an N-acyl-D-glucosamine 6-phosphate [RHEA:23932]
  aldehydo-N-acetyl-D-mannosamine 6-phosphate => N-acetyl-D-glucosamine 6-phosphate [RHEA:25257]
  Function: Epimerase involved in the degradation of sialic acid. Converts N-acetylmannosamine-6-phosphate (ManNAc-6-P) to N-acetylglucosamine-6-phosphate (GlcNAc-6-P).
  Evidence for the pathway: by sequence model
Step 5 of 5: Glucosamine-6-phosphate deaminase, gene nagB (SUB1239), UniProt B9DWG4, EC 3.5.99.6
  alpha-D-glucosamine 6-phosphate + H2O = beta-D-fructose 6-phosphate + NH4(+) [RHEA:12172]
  Evidence for the pathway: by sequence model
